Flt3
Mus musculus, iPTMnet

Note: the organism is that of the substrates

Substrates (phosphorylation sites) (3):
- Stat5a (signal transducer and activator of transcription 5A): Y694 (SIGNOR); PMID 17356133
- Cdkn1b (cyclin dependent kinase inhibitor 1B): Y88 (SIGNOR); PMID 28522571
- Flt3 (FMS-like tyrosine kinase 3): Y590 (SIGNOR); Y592 (SIGNOR); PMID 16627759
